Multilayered strategic framework integrating bCSC-targeted therapy, immune modulation, and AI-driven systems
From State, Pathway, to Niche: The Ternary Network of Breast Cancer Stem-like Cells Driving Tumor Progression and Combination Therapy Prospects. Sitong Man, et al. Biomolecules. 2026 May;16(5). PMC13204744, F13

Multilayered strategic framework integrating bCSC-targeted therapy, immune modulation, and AI-driven systems. Note: The therapeutic framework for targeting bCSCs is structured vertically into four distinct layers: (i) Core Stemness Zone: Characterized by SOX2+ bCSCs sustained by Wnt, Notch, and ALDH signaling pathways; (ii) Intermediate Immunosuppressive Layer: Composed of Tregs, MDSCs, and TAMs, which establish immune barriers via CD47 and STING signaling axes; (iii) Peripheral Immune Effector Zone: Encompasses infiltrating CD8+ T cells and NK cells mediating cytotoxic responses; (iv) AI-Assisted Evaluation Layer: Employs algorithms such as GNNs and StemID to perform stemness scoring, therapeutic strategy recommendation, and efficacy prediction. Horizontally, the workflow forms a closed-loop from pathway intervention → immune activation → model validation → AI feedback. Abbreviations: AI: Artificial Intelligence; GNN: Graph Neural Network; STING: Stimulator of Interferon Genes. (Figure created by BioRender)

Text mining of the figure suggests these Homo sapiens genes: CD44, CD47, SOX2
